Regulator: FUBP1 (far upstream element binding protein 1)
Species: Homo sapiens
Database: CollecTRI2
Regulator class: other regulator or complex
Content: signed links from curated resources and from text mining of abstracts (ExTRI2); counts in brackets are statements of an increase or a decrease

Activated targets (4):
- CCND2 (cyclin D2): SIGNOR (2 up, 0 down); PMID 19637194
- CDKN1A (cyclin dependent kinase inhibitor 1A): TRRUST, SIGNOR (2 up, 0 down); PMID 24117486, 19637194
- KIT (KIT proto-oncogene, receptor tyrosine kinase): SIGNOR (2 up, 0 down); PMID 30500954
- MYC (MYC proto-oncogene, bHLH transcription factor): TRRUST, GOA, SIGNOR, NTNU Curated (7 up, 0 down); PMID 11239393, 18193062, 24117486, 19087307, 26490982, 10882074, 11875576, 16267388 and 3 more

Repressed targets (6):
- BIK (BCL2 interacting killer): SIGNOR (0 up, 3 down); PMID 19637194
- CDKN2B (cyclin dependent kinase inhibitor 2B): SIGNOR (0 up, 3 down); PMID 19637194
- NOS2 (nitric oxide synthase 2): NTNU Curated; PMID 22227475
- PMAIP1 (phorbol-12-myristate-13-acetate-induced protein 1): SIGNOR (0 up, 3 down); PMID 19637194
- TNF (tumor necrosis factor): SIGNOR (0 up, 3 down); PMID 19637194
- TNFSF10 (TNF superfamily member 10): SIGNOR (0 up, 3 down); PMID 19637194
